Activation of the NFKB pathway by IL-1
Transcriptional regulation of collagenase (MMP-1, MMP-13) genes in arthritis: integration of complex signaling pathways for the recruitment of gene-specific transcription factors. Matthew P Vincenti, et al. Arthritis Res. 2002;4(3):157-164. PMC128926, F2

Activation of the NF-κB pathway by IL-1. IL-1 binds to its receptor (IL-1R1) and receptor-associated protein (IL-1RAcP), causing conformational changes in multiple receptor-bound proteins (MyD88, IRAK, TRAF6, TAB2; see Figure for definition). This results in recruitment and activation of transforming-growth-factor-κ-activated kinase-1 (TAK 1), which phosphorylates and activates NF-κB-inducing kinase (NIK). In turn, NIK activates the inhibitor of κB kinase (IKK) complex, which is responsible for phosphorylation of inhibitor of κB (IκB) and NF-κB1 (a 105 kDa protein, p105). Upon phosphorylation, IκB and p105 become polyubiquitinated (U), which targets these proteins for degradation by the proteosome. Degradation of these cellular inhibitors allows translocation of NF-κB subunits to translocate to the nucleus and transactivate matrix metalloproteinase (MMP) promoters. The IκB-like protein, Bcl-3, promotes dimerization of the 50 kDa NF-κB subunit (p50) and regulates the transcriptional activity of p50.

Automatic matches of the figure's words to Homo sapiens gene names (unchecked): IRAK2, TRAF6, BCL3, MYD88, IL1R1
